One subsystem of iSF_1195, a genome-scale metabolic model of Shigella flexneri 2a str. 301: 1 reaction.

Boundary reactions, cytosol, both ways: 5,6,7,8-Tetrahydrofolate.

Subsystem: Intracellular source/sink